Reaction: H2O + Trehalose 6-phosphate <-> Phosphate + alpha,alpha-Trehalose (SABIO-RK)

Saccharomyces cerevisiae: trehalose-phosphatase (EC 3.1.3.12).
  - H2O + Trehalose 6-phosphate => alpha,alpha-Trehalose + Phosphate; Vmax 0.00234 M s^-1, concentration(Trehalose 6-phosphate) 2e-05 M, Km(Trehalose 6-phosphate) 0.0005 M
Saccharomyces cerevisiae: trehalose-phosphatase (EC 3.1.3.12), TPS1 (Q00764), TPS2 (P31688). Source: Characterization of trehalose-6-phosphate synthase and trehalose-6-phosphate phosphatase of Saccharomyces cerevisiae (PMID 2546763).
  - Trehalose 6-phosphate + H2O => Phosphate + alpha,alpha-Trehalose; cofactor Mg2+; 30 °C; concentration(Mg2+) 0.01 M, Km(Trehalose 6-phosphate) 0.0002 M, concentration(Trehalose 6-phosphate) 0 to 0.0005 M, Vmax 3.333e-07 mol s^-1 g^-1
  - Trehalose 6-phosphate + H2O => alpha,alpha-Trehalose + Phosphate; cofactor Mg2+; 30 °C; concentration(Mg2+) 0.01 M, Km(Trehalose 6-phosphate) 0.0005 M, Vmax 1.667e-07 mol s^-1 g^-1
  - Trehalose 6-phosphate + H2O => alpha,alpha-Trehalose + Phosphate; cofactor Mg2+; 30 °C; concentration(Mg2+) 0 to 0.01 M, Activation constant(Mg2+) 0.00015 M, concentration(Trehalose 6-phosphate) 0.0005 M